Pathway: L-arginine biosynthesis
Organism: Haemophilus influenzae (strain 86-028NP)

Class: Amino-acid biosynthesis

Regulator: Arginine repressor, gene argR (NTHI1380), UniProt Q4QL90
  Location: Cytoplasm
  Function: Regulates arginine biosynthesis genes.

Sub-pathway: L-arginine from L-ornithine and carbamoyl phosphate
Step 2 of 3: Argininosuccinate synthase, gene argG (NTHI2034), UniProt Q4QJM0, EC 6.3.4.5
  L-citrulline + L-aspartate + ATP = 2-(N(omega)-L-arginino)succinate + AMP + diphosphate + H(+) [RHEA:10932]
  Location: Cytoplasm
  Evidence for the pathway: by sequence model
Step 3 of 3: Argininosuccinate lyase, gene argH (NTHI0975), UniProt Q4QM89, EC 4.3.2.1
  2-(N(omega)-L-arginino)succinate = fumarate + L-arginine [RHEA:24020]
  Location: Cytoplasm
  Evidence for the pathway: by sequence model
